1-phenyl-1,2-propanedione
Homo sapiens, Comparative Toxicogenomics Database, MeSH C100349

1-phenyl-1,2-propanedione results in increased expression of mRNA:
- AKR1C2, CYP1A1, HMOX1, MAFF (PMID 20491607)

Interactions in context:
- DHRS11 protein results in increased reduction of 1-phenyl-1,2-propanedione (PMID 30926317)
- [NADP co-treated with DHRS2 protein] affects the metabolism of 1-phenyl-1,2-propanedione (PMID 16685466)

Effects on cell and tissue processes:
- 1-phenyl-1,2-propanedione results in increased cellular response to xenobiotic stimulus, in Skin, Cells, Cultured (PMID 33301901)
- [1-phenyl-1,2-propanedione results in increased cellular response to xenobiotic stimulus] which results in increased regulation of DNA-templated transcription, in Skin, Cells, Cultured (PMID 33301901)
